Organism: Bacillus subtilis 168
Source: SubtiWiki

Genes in order:
1. murB (BSU_15230): UDP-N-acetylenolpyruvoylglucosamine reductase
2. divIB (BSU_15240): cell-division protein, member of the divisome
3. ylxW (BSU_15250): unknown
4. ylxX (BSU_15260): unknown
5. sbp (BSU_15270): unknown

Sigma factor: sigA, sigE, sigM
Repressed by: spoIIID
Negative regulation: stringent response

Operon: murB to sbp operon
